Polyamine biosynthetic pathway in T
Trypanosoma brucei S-Adenosylmethionine Decarboxylase N Terminus Is Essential for Allosteric Activation by the Regulatory Subunit Prozyme. Nahir Velez, et al. J Biol Chem. 2013 Feb 15;288(7):5232-5240. PMC3576127, F1

Polyamine biosynthetic pathway in T. brucei. dcAdoMet, decarboxylated AdoMet; ODC, ornithine decarboxylase; SpdSyn, spermidine synthase; TrypSyn, trypanothione synthetase; γ-GCS, γ-glutamylcysteine synthetase; GS, glutathione synthetase; γ-GC, γ-glutamylcysteine.

Text mining of the figure suggests these Homo sapiens genes: AMD1, ODC1, SLC25A21, GNAS, GSM1, GNAL, THNSL2, TSHZ2
